Caption: Central metabolic pathways of E. coli functional under anaerobic condition during glucose and xylose fermentation. Relevant genes and corresponding enzymes are shown. Pyruvate dehydrogenase (PDH) operon was expressed under anaerobic condition via promoter replacement and is represented as thick line. The competing pathways to ethanol were blocked as shown by two parallel bars. Broken arrows represent multiple reactions of a pathway. Extracellular metabolites are placed in boxes. Abbreviations are as follows: ADH, acetaldehyde/alcohol dehydrogenase; ACK, acetate kinase; FHL, formate hydrogen-lyase; FRD, fumarate reductase; LDH, lactate dehydrogenase; PDH, pyruvate dehydrogenase; PFL, pyruvate formate-lyase; PTA, phosphate acetyltransferase; PYK, pyruvate kinase.
Paper: Modulation of endogenous pathways enhances bioethanol yield and productivity in Escherichia coli. Neha Munjal, et al. Microb Cell Fact. 2012;11:145-145. PMC3539902, F1
Pathway figure: Central metabolic pathways of E
